Organism: Rattus norvegicus
Source: CORUM
Cell line: nervous system
Purification: coimmunoprecipitation
Reference: PMID 16510724

Subunits (4):
- Gria2 (glutamate ionotropic receptor AMPA type subunit 2): Glutamate receptor 2
- Gria4 (glutamate ionotropic receptor AMPA type subunit 4): Glutamate receptor 4
- Itgav (integrin subunit alpha V): Integrin subunit alpha V
- Plp1 (proteolipid protein 1): Myelin proteolipid protein

Complex: Glur2-Glur4-Plp-Itgav complex
The coimmunoprecipitation studies showed an increased association of GluR2 and GluR4 subunits of AMPA receptor with the {alpha}v integrin/PLP complex after agonist stimulation of AMPA receptor (PMID:16510724).
Functions: neuropeptide signaling pathway
